A compound

Properties
Formula: C17H14O8
Exact mass: 346.0689
Mol weight: 346.29

Reactions
Aflatoxin B1 diol <=> this compound (R09411)
this compound <=> 1,2,3,4-Tetrahydro-alpha,7-dihydroxy-beta-(hydroxymethyl)-9-methoxy-3,4-dioxocyclopenta[c][1]benzopyran-6-propanal (R09412)
this compound <=> alpha-(1,2-Dihydroxyethyl)-1,2,3,4-tetrahydro-7-hydroxy-9-methoxy-3,4-dioxocyclopenta[c][1]benzopyran-6-acetaldehyde (R09413)

Pathways
Metabolism of xenobiotics by cytochrome P450 (map00980)

Classification
Lipids > PK  Polyketides > PK10 Aflatoxins and related substances

Name of this compound: Aflatoxin B1 dialdehyde
KEGG compound C19589

Cross-references
PubChem: 124490261
